Organism: Arachis hypogaea (Peanut)

Member: Elongation factor G, chloroplastic, UniProt P86349
  Location: Plastid, chloroplast
  Function: Chloroplast-localized elongation factor EF-G involved in protein synthesis in plastids. Catalyzes the GTP-dependent ribosomal translocation step during translation elongation. During this step, the ribosome changes from the pre-translocational (PRE) to the post-translocational (POST) state as the newly formed A-site-bound peptidyl-tRNA and P-site-bound deacylated tRNA move to the P and E sites, respectively. Catalyzes the coordinated movement of the two tRNA molecules, the mRNA and conformational changes in the ribosome (By similarity).

Pathway: polypeptide chain elongation (protein biosynthesis) in Arachis hypogaea (Peanut).
